Possible Homo sapiens genes, matched automatically to the figure's text: ADCY3, ADCY2, ADCY1, ADCY6, ADCY7, ADCY5, ADCY8, ADCY9, WDTC1, ADCY10, ADCY4

Caption: Typically, the Kdo2-lipid A domain of LPS or LOS is required for growth of gram-negative bacteria. The A. baumannii genome contains homologs of the necessary Lpx enzymes to synthesize the Kdo2-lipid A substructure similar to that of E. coli, although the Acinetobacter enzymes have not been fully characterized. Each step of Kdo2-lipid synthesis requires a single enzyme (red) with the early steps of the pathway catalyzed by soluble enzymes and the latter steps catalyzed by membrane associated proteins. Each acyl transferase has a preferred acyl chain specificity that is dictated by an active site hydrocarbon ruler and acyl-ACP (acyl carrier protein) serves as the acyl donor. Although the Kdo sugars are part of the inner core-oligosaccharide, in some organisms Kdo addition is required for lipid A biosynthesis as the final two steps, catalyzed by LpxL and LpxM, require the presence of covalently attached Kdo. In E. coli, both LpxL and LpxM catalyze the addition of a single acyl chain producing the final hexa-acylated lipid A species. However, A. baumannii LpxM catalyzes the addition of two acyl chains resulting in an hepta-acylated lipid A structure (). The remaining sugars of the oligosaccharide of LOS are extended on the cytoplasmic leaflet of the inner membrane prior to transport by the ABC transporter MsbA that flips A. baumannii LOS to the periplasmic face of the inner membrane. Although absent in Acinetobacter, for organisms with a complete LPS structure, the O-antigen domain is added on the periplasmic face of the inner membrane. Finally, the intermembrane transport of LOS is performed by the Lpt (LPS transport) proteins that comprise an envelope-spanning translocation machine.
Paper: Expanding the Paradigm for the Outer Membrane: Acinetobacter baumannii in the Absence of Endotoxin. Matthew Joseph Powers, et al. Mol Microbiol. ;107(1):47-56. PMC5740007, Fig. 1
Pathway figure: Expanding the Paradigm for the Outer Membrane: Acinetobacter baumannii in the Absence of Endotoxin
